# Ecto-ADP-ribosyltransferase 3 (gene ART3, UniProt Q13508, HMDBP00906, locus 4p15.1-p14); also called Mono(ADP-ribosyl)transferase 3, NAD(P)(+)--arginine ADP-ribosyltransferase 3, ADP-ribosyltransferase C2 and C3 toxin-like 3, ARTC3

Organism: Homo sapiens
EC: 2.4.2.31
Location: Cell membrane; Lipid-anchor; GPI-anchor
General function: Involved in NAD(P)+-protein-arginine ADP-ribosyltransferase activity
Domains: ART (PF01129)

## Reactions
NAD+protein-L-arginine = Niacinamide + N(omega)-(ADP-D-ribosyl)-protein-L-arginine (experimental data)
NADP+protein-L-arginine = Niacinamide + N(omega)-((2'-phospho-ADP)-D-ribosyl)-protein-L-arginine (experimental data)

## Associated metabolites
NAD; NADP; L-Arginine; Niacinamide; NADH

## Gene Ontology
Biological process: protein ADP-ribosylation
Cellular component: anchored to membrane; integral to plasma membrane
Function: transferase activity, transferring glycosyl groups; transferase activity, transferring pentosyl groups; nad(p)+-protein-arginine adp-ribosyltransferase activity; catalytic activity; transferase activity
Molecular function: NAD(P)+-protein-arginine ADP-ribosyltransferase activity; NAD+ ADP-ribosyltransferase activity
Process: metabolic process; protein modification process; macromolecule modification; macromolecule metabolic process; post-translational protein modification; protein amino acid adp-ribosylation

## References
PMID 15489334, PMID 8605984, PMID 9119374